Relations of Homo sapiens PSTPIP1 in Comparative Toxicogenomics Database, through Pathway Commons
This database curates links between chemicals and genes. Its gene-to-gene pairs are inferred by rule, often only because both genes are linked to the same chemical, so the cited papers may not show a direct effect.

PSTPIP1 has its expression controlled by PPARA [PMID 19710929].
PSTPIP1 is affected by 2,3,7,8-tetrachlorodibenzodioxine [PMID 19933214, 21632981]; 5-aza-2'-deoxycytidine [PMID 19194470]; CGP 52608 [PMID 28238834]; Resveratrol [PMID 23557933]; S-(1,2-dichlorovinyl)-L-cysteine [PMID 35811015]; aflatoxin B1 [PMID 30157460]; atrazine [PMID 22378314]; benzo[a]pyrene [PMID 27901495]; bisphenol A [PMID 31601247]; copper(II) sulfate [PMID 19549813]; cyclosporin A [PMID 25562108]; diuron [PMID 35967413]; entinostat [PMID 27188386]; ethylparaben [PMID 37690743]; lead(0) [PMID 22313790]; lipopolysaccharide [PMID 25613284, 35811015]; nickel atom [PMID 25583101]; ozone [PMID 35430440]; pirinixic acid [PMID 19710929]; quercetin [PMID 21632981]; testosterone [PMID 33359661]; valproic acid [PMID 25979313, 29154799].
PSTPIP1 is in a complex with RORA.